Transcription factor: ARID1A (AT-rich interaction domain 1A)
Species: Homo sapiens
Database: OmniPath curated transcription factor targets

Targets, with the resources that list them (2):
- CDKN1A (cyclin dependent kinase inhibitor 1A): CollecTRI, TRRUST; PMID 21900401
- SMAD3 (SMAD family member 3): CollecTRI, TRRUST; PMID 21900401
